Pathway: LPS lipid A biosynthesis
Organism: Desulfotalea psychrophila (strain LSv54 / DSM 12343)

Class: Bacterial outer membrane biogenesis

Member: Bifunctional protein GlmU, gene glmU (DP1737), UniProt Q6AMF9, EC 2.7.7.23, 2.3.1.157
  alpha-D-glucosamine 1-phosphate + acetyl-CoA = N-acetyl-alpha-D-glucosamine 1-phosphate + CoA + H(+) [RHEA:13725]
  N-acetyl-alpha-D-glucosamine 1-phosphate + UTP + H(+) = UDP-N-acetyl-alpha-D-glucosamine + diphosphate [RHEA:13509]
  Cofactors: Mg(2+)
  Location: Cytoplasm
Member: Lipid-A-disaccharide synthase, gene lpxB (DP1936), UniProt Q6ALW0, EC 2.4.1.182
  a lipid X + a UDP-2-N,3-O-bis[(3R)-3-hydroxyacyl]-alpha-D-glucosamine = a lipid A disaccharide + UDP + H(+) [RHEA:67828]
  Evidence for the pathway: by sequence model
Member: UDP-3-O-acylglucosamine N-acyltransferase, gene lpxD (DP2945), UniProt Q6AJ06, EC 2.3.1.191
  a UDP-3-O-[(3R)-3-hydroxyacyl]-alpha-D-glucosamine + a (3R)-hydroxyacyl-[ACP] = a UDP-2-N,3-O-bis[(3R)-3-hydroxyacyl]-alpha-D-glucosamine + holo-[ACP] + H(+) [RHEA:53836]
  Function: Catalyzes the N-acylation of UDP-3-O-acylglucosamine using 3-hydroxyacyl-ACP as the acyl donor. Is involved in the biosynthesis of lipid A, a phosphorylated glycolipid that anchors the lipopolysaccharide to the outer membrane of the cell.
  Evidence for the pathway: by sequence model
